YPL062W (SGD:S000005983)
GO-CAM causal activity model. Organism: Saccharomyces cerevisiae S288C.

Annotated activities:
- YPL062W acts in terpenoid biosynthetic process [mutant phenotype: PMID 30683746]
- YPL062W acts in regulation of ergosterol biosynthetic process [mutant phenotype: PMID 30683746]
- YPL062W has no recorded molecular function [no data found: GO_REF:0000015]
Other statements:
- YPL062W has no recorded location [no data found: GO_REF:0000015]